PDF (Homo sapiens): relations recorded in HumanCyc
The pairs below are inferred automatically from reactions and complexes. Any citations are for those, not for the pair itself.

PDF catalyses a step that precedes the step catalysed by MTHFD1 [PMID 1881876]; MTHFD1L [PMID 16171773].
PDF controls production of formate.